NADH to dimethyl sulfoxide electron transfer (MetaCyc pathway; reactions matched in BKMS-react)

- respiratory dimethylsulfoxide reductase (EC 1.8.5.3) [Escherichia coli K-12 dmsA]: dimethylsulfide + menaquinone + H2O = dimethylsulfoxide + menaquinol
   note: natural substrates
   ids: MetaCyc DIMESULFREDUCT-RXN; BRENDA BR49539
-  (EC 1.6.5); NAD(P)H dehydrogenase (quinone) (EC 1.6.5.2) [Homo sapiens NQO1; Mus musculus Nqo1; Escherichia coli K-12 chrR, kefF, kefG, nfsB, wrbA, qorB; Arabidopsis thaliana FQR1, At4g27270, At4g36750, At5g58800, NQR]; NADH:quinone reductase (non-electrogenic) (EC 1.6.5.9) [Saccharomyces cerevisiae S288C NDE1, NDE2, NDI1; Escherichia coli K-12 ndh; Arabidopsis thaliana NDA1, NDA2, NDB1, NDB2, NDB3, NDB4, NDC1]; NADH:ubiquinone reductase (H+-translocating) (EC 7.1.1.2) [Homo sapiens NDUFS1, NDUFS2, NDUFS3, NDUFS7, NDUFS8, NDUFV1, NDUFV2, MT-ND1, MT-ND2, MT-ND3, MT-ND4L, MT-ND4; Mus musculus Ndufs1, Ndufs2, Ndufs3, Ndufs7, Ndufs8, Ndufv1, Ndufv2, Mtnd1, mt-Nd2, mt-Nd3, Mtnd4l, Mtnd4; Arabidopsis thaliana At1g79010, At1g16700, EMB1467, NAD7, NAD9, At5g11770, At5g08530, At4g02580, ND1, ND2, ND3, ND4L; Bacillus subtilis subsp. subtilis str. 168 ahpF]; NADH:ubiquinone reductase (Na+-transporting) (EC 7.2.1.1): vitamin K2 + NADH = reduced vitamin K2 + NAD+
   note: natural substrates
   ids: KEGG R02964; MetaCyc RXN-20991,RXN0-5388,RXN0-7123; BRENDA BS260199_WOP,BS389339
Gene names in square brackets are Swiss-Prot proteins with that EC number.